RSPO3: pathway-derived functional interactions
Reactome functional interaction network. Organism: Homo sapiens.

- RSPO3 acts on [catalysis, shared input] RPS27A, UBA52, UBB, UBC.
- RSPO3 is functionally linked, without direction, to [same complex, shared input] LGR4, LGR5, LGR6, RNF43, ZNRF3.